IGKV1-8 (immunoglobulin kappa variable 1-8)
Signalling relations curated in SPIKE. Organism: Homo sapiens.

Interacts with: TRIM39 (Y2H) [PMID 16189514]